TMAO source, synthesis, and excretion
Decoding TMAO in the Gut-Organ Axis: From Biomarkers and Cell Death Mechanisms to Therapeutic Horizons. Jie Liu, et al. Drug Des Devel Ther. 2025;19(NA). PMC12049683, F1

Schematic representation of TMAO source, synthesis, and excretion. Initially, foods rich in L-carnitine, choline, betaine, ergothioneine, and γ-butyrobetaine, primarily fish, meat, eggs, and dairy products, are metabolized into TMA by the gut microbiota and their associated enzymes (Source). Most of the TMA ingested or generated in the gut is swiftly absorbed into the portal circulation via passive diffusion across intestinal epithelial cell membranes, subsequently undergoing oxidation to TMAO through the action of FMO3 in the liver. TMAO can be directly sourced from fish, shellfish, and marine invertebrates (Synthesis). Finally, TMAO is filtered by the kidneys and excreted via three main pathways: urinary excretion, fecal elimination, and respiratory clearance (Excretion). Created in BioRender. Ge, P. (2025) https://BioRender.com/k35g185
